MNXR160842: Phospholipase A2 (20:5(5Z,8Z,11Z,14Z,17Z)/16:1(9Z)) (PA)

Reaction: 1-(5Z,8Z,11Z,14Z,17Z)-Eicosapentaenoyl-sn-glycerol-3-phosphate (MNXM1091660) + (9Z)-hexadecenoate (MNXM1107900) = 1-5,8,11,14,17-eicosapentaenoyl-2-9-hexadecenoyl-sn-glycerol-3-phosphate (MNXM1093574) + H2O (WATER)
Not balanced or not checked.

The same reaction in each source database:
- BiGG PLA2PA_EPA_HDE_c (Phospholipase A2 (20:5(5Z,8Z,11Z,14Z,17Z)/16:1(9Z)) (PA)): H+ + Hexadecenoate (n-C16:1) + 1-(5Z,8Z,11Z,14Z,17Z)-Eicosapentaenoyl-sn-glycerol-3-phosphate = H2O H2O + 1-5,8,11,14,17-eicosapentaenoyl-2-9-hexadecenoyl-sn-glycerol-3-phosphate
